Interrelationship between cellular hydrogen peroxide, polyamine metabolic pathway and different forms of abiotic stresses with special emphasis on the role played by “catalase” antioxidant enzyme
Hydrogen Peroxide and Polyamines Act as Double Edged Swords in Plant Abiotic Stress Responses. Kamala Gupta, et al. Front Plant Sci. 2016;7:1343. PMC5018498, F4
